N-acetylmuramate degradation in Francisella philomiragia subsp. philomiragia (strain ATCC 25017 / CCUG 19701 / FSC 153 / O#319-036)

Class: Amino-sugar metabolism

Member: N-acetylmuramic acid 6-phosphate etherase, gene murQ (Fphi_1138), UniProt B0TXA4, EC 4.2.1.126
  N-acetyl-D-muramate 6-phosphate + H2O = N-acetyl-D-glucosamine 6-phosphate + (R)-lactate [RHEA:26410]
  Function: Specifically catalyzes the cleavage of the D-lactyl ether substituent of MurNAc 6-phosphate, producing GlcNAc 6-phosphate and D-lactate. Together with AnmK, is also required for the utilization of anhydro-N-acetylmuramic acid (anhMurNAc) either imported from the medium or derived from its own cell wall murein, and thus plays a role in cell wall recycling.
  Evidence for the pathway: by sequence model
